A lipid-related gene of Rattus norvegicus (LIPID MAPS Proteome Database).

GO function: lipid binding (IEA)
Domains: Bactericidal permeability-increasing protein, alpha/beta domain; Lipid-binding serum glycoprotein, C-terminal; Lipid-binding serum glycoprotein, N-terminal; Lipid-binding serum glycoprotein, conserved site

Name of this entry: Bpifc, BPI fold containing family C (Rattus norvegicus).